masitinib
Mus musculus, Comparative Toxicogenomics Database, MeSH C526575

Interactions in context:
- masitinib results in decreased phosphorylation of and results in decreased activity of KIT protein (PMID 19789626)

Effects on cell and tissue processes:
- masitinib results in decreased mast cell migration, in Bone Marrow, Mast Cells (PMID 19789626)
